A KEGG ortholog group

Diseases:
ZTTK syndrome (H01769)

Functional classification:
KEGG Orthology (KO) > Brite Hierarchies > Protein families: genetic information processing > Spliceosome
Spliceosome > Other splicing related proteins > Spliceosome associated proteins (SAPs) > SR-related proteins

The ortholog described above: protein SON
KEGG ortholog K23718
Symbol: SON

Genes in model organisms:
Homo sapiens (human): SON
Mus musculus (house mouse): Son
Drosophila melanogaster (fruit fly): Son
Caenorhabditis elegans (nematode): D1037.1
Rattus norvegicus (rat): Son
Danio rerio (zebrafish): sonb

Cross-references:
TC: 3.A.18.1

References:
Sun CT et al. Transcription repression of human hepatitis B virus genes by negative regulatory element-binding protein/SON. J Biol Chem 276:24059-67 (2001) doi:10.1074/jbc.M101330200
